brca2 (ZFIN:ZDB-GENE-060510-3)
GO-CAM causal activity model. Organism: Danio rerio.

Annotated activities:
- brca2 acts causally upstream of or within spermatogenesis [mutant phenotype: PMID 20974951]
- brca2 acts causally upstream of or within sex determination [mutant phenotype: PMID 21483806]
- brca2 acts causally upstream of or within podocyte development [mutant phenotype: PMID 29707605]
- brca2 acts causally upstream of or within pronephros development [mutant phenotype: PMID 28579318]
- brca2 acts causally upstream of or within female gonad development [mutant phenotype: PMID 20974951]